PRRC2B: innate immunity interactions
Curated in InnateDB. Organism: Homo sapiens.

Complex of 9 interactors (physical association). anti tag coimmunoprecipitation, epithelial cell, embryonic kidney cell line, PMID 21903422
EHMT2 interacts with PRRC2B (physical association). pull down, epithelial cell, embryonic kidney cell line, PMID 16189514; affinity chromatography technology, PMID 16189514